hsa-miR-1255b-2-3p
Mus musculus, miRTarBase

Content: experimentally tested microRNA to target interactions; genes are those of the organism named

Weak evidence from HITS-CLIP聽, PMID 24038734 (2):
- Gnl1 (guanine nucleotide binding protein-like 1)
- Map1b (microtubule-associated protein 1B)
